Pathway figure: Crop acquisition of phosphorus, iron and zinc from soil in cereal/legume intercropping systems: a critical review
Paper: Crop acquisition of phosphorus, iron and zinc from soil in cereal/legume intercropping systems: a critical review. Yanfang Xue, et al. Ann Bot. 2016 Mar;117(3):363-377. PMC4765540, F3

Caption: Model of molecular mechanisms of phytosiderophore (PS)-mediated Fe and Zn uptake in dicotyledonous plants (Strategy I, e.g. peanut) intercropped with graminaceous plants (Strategy II, e.g. maize). Maize plants secrete PS or deoxymugineic acid (DMA) into the rhizopshere via the transporter of mugineic acid 1 (TOM1) or PS. In soil, otherwise insoluble Fe and Zn are desorbed and incorporated into Fe(III)–PS and Zn–PS complexes. The Fe–PS and Zn–PS are taken up by maize via the yellow stripe 1 (YS1) plasma membrane transporter of maize roots. Three molecules of S-adenosylmethionine (SAM) supplied from the methionine cycle combine to form nicotianamine (NA) which is converted to DMA for a continuous supply. The Fe(III)–DMA may be utilized by peanut via two pathways: reduction- or transporter-mediated uptake. In the reduction-based pathway, peanut roots release H+ through H+-ATPase 2 (HA2) and reduce Fe3+ via the ferric reduction oxidase 1 (AhFRO1) to Fe2+, which is then taken up via iron-regulated transporter 1 (AhIRT1), natural resistance-associated macrophage protein 1 (AhNRAMP1) or divalent metal-ion transporter 1 (AhDMT1). In the transporter-mediated pathway, the Fe(III)–DMA is taken up directly via the yellow stripe1-like 1 (AhYSL1) transporter in the root epidermis. Free Zn2+ and Zn–PS may be taken up like Fe. Root–shoot translocation of Fe and Zn is mediated by Fe/Zn–NA or Fe/Zn–citrate complexes (). ‘?’ indicates an unknown pathway. The illustration is based on , and , with the permission of John Wiley and Sons.
